# serine protease 57
KEGG ortholog K23011
Symbol: PRSS57, NSP4
EC: 3.4.21.-

[Functional classification]
  KEGG Orthology (KO) > Brite Hierarchies > Protein families: metabolism > Peptidases and inhibitors
  Peptidases and inhibitors > Serine peptidases > Family S1: chymotrypsin family

[Genes in model organisms]
  Homo sapiens (human): PRSS57
  Mus musculus (house mouse): Prss57
  Rattus norvegicus (rat): Prss57

[References]
  Perera NC et al. NSP4, an elastase-related protease in human neutrophils with arginine specificity. Proc Natl Acad Sci U S A 109:6229-34 (2012) doi:10.1073/pnas.1200470109
